embryo development enabled by rapgef1a (D.rerio)
GO-CAM causal activity model. Organism: Danio rerio.

Activities:
1. activity of rapgef1a [PMID 33834495]
   is causally upstream of or within vasculogenesis [PMID 33834495]

2. activity of rapgef1a [PMID 33834495]
   is causally upstream of or within axonogenesis [PMID 33834495]

3. activity of rapgef1a [PMID 33834495]
   is causally upstream of or within somitogenesis [PMID 33834495]
Other statements:
- molecular_function
- rapgef1a
- somitogenesis
- vasculogenesis

Gene products: rapgef1a